γ-glutamate-cysteine ligase (Glutamate--cysteine ligase, gshA, UniProt P0A6W9)

Organism: Escherichia coli K-12
EC: 6.3.2.2

Reactions catalysed
L-Glutamic acid + Adenosine triphosphate + L-Cysteine => Adenosine diphosphate + Phosphate + Hydrogen Ion + γ-Glutamylcysteine

Function
Involved in glutamate-cysteine ligase activity. ATP + L-glutamate + L-cysteine = ADP + phosphate + gamma-L-glutamyl-L-cysteine.